Inhibition, Inducible Nitric Oxide Synthase by Metabolite CGA 265307
Key event 147, AOP-Wiki

Level of organisation: Cellular
Cell type: hepatocyte
Component: process nitric-oxide synthase activity (GO:0004517), object nitric oxide synthase, brain (PR:000011326), action decreased
Upstream events: Induction, Liver “Dysfunctional” Changes by CGA 330050
Downstream events: Induction, Sustained Hepatotoxicity

Part of:
- Inhibition of iNOS, hepatotoxicity, and regenerative proliferation leading to liver tumors (AOP 32, as key event)